A KEGG ortholog group

## Pathways
- MAPK signaling pathway (map04010)
- MAPK signaling pathway - fly (map04013)
- Apoptosis - fly (map04214)

## Functional classification
- KEGG Orthology (KO) > Brite Hierarchies > Protein families: metabolism > Protein phosphatases and associated proteins
- Enzymes > 3. Hydrolases > 3.1  Acting on ester bonds > 3.1.3  Phosphoric-monoester hydrolases > 3.1.3.16  protein-serine/threonine phosphatase
- Enzymes > 3. Hydrolases > 3.1  Acting on ester bonds > 3.1.3  Phosphoric-monoester hydrolases > 3.1.3.48  protein-tyrosine-phosphatase
- Protein phosphatases and associated proteins > Protein tyrosine phosphatases (PTPs) > Class I PTPs (Dual specificity phosphatases) > MAPK phosphatases

Name of this ortholog: dual specificity protein phosphatase 10
KEGG ortholog K20216
Symbol: DUSP10
EC: 3.1.3.16, 3.1.3.48

## Genes in model organisms
- Homo sapiens (human): DUSP10
- Mus musculus (house mouse): Dusp10
- Drosophila melanogaster (fruit fly): puc
- Rattus norvegicus (rat): Dusp10
- Danio rerio (zebrafish): dusp10

## Cross-references
- GO: 0017017 0004725

## References
- Theodosiou A et al. MKP5, a new member of the MAP kinase phosphatase family, which selectively dephosphorylates stress-activated kinases. Oncogene 18:6981-8 (1999) PMID:10597297
